Currently suggested sorbicillinol biosynthesis pathway
In Vivo Study of the Sorbicillinoid Gene Cluster in Trichoderma reesei. Christian Derntl, et al. Front Microbiol. 2017;8:2037. PMC5654950, F1

Currently suggested sorbicillinol biosynthesis pathway. The iterative PKS SorA combines three acetyl units, and the growing chain is modified by the ketoacyl reductase subunit, removing the keto-groups. The enoyl reductase subunit might be active in the second cycle, which inserts a single bond. The polyketide is handed over to the PKS SorB, which adds three more acetyl units and two methyl groups. SorB releases an aldehyde, which undergoes spontaneous cyclization, resulting in the formation of sorbicillin (1) or 2′,3′-dihydrosorbicillin (2), depending on whether the enoyl reductase subunit had been active in SorA or not. Finally, the FAD-dependent monooxygenase SorC transforms sorbicillin or 2′,3′-dihydrosorbicillin to sorbicillinol (3) or 2′,3′-dihydrosorbicillinol (4).
